# Olsalazine sodium (USAN)
KEGG drug D00727
Also called: Dipentum (TN)

Properties
- Formula: C14H8N2O6. 2Na
- Exact mass: 346.0178
- Mol weight: 346.20

Efficacy
- Anti-inflammatory (gastrointestinal)

Diseases
- Ulcerative colitis

Class
- Anti-inflammatory
- DG01504  Nonsteroidal anti-inflammatory drug (NSAID)
- DG01909  Anti-inflammatory drug, salicylic acid derivatives

Classification
- Anatomical Therapeutic Chemical (ATC) classification > A ALIMENTARY TRACT AND METABOLISM > A07 ANTIDIARRHEALS, INTESTINAL ANTIINFLAMMATORY/ANTIINFECTIVE AGENTS > A07E INTESTINAL ANTIINFLAMMATORY AGENTS > A07EC Aminosalicylic acid and similar agents > A07EC03 Olsalazine
- USP drug classification > Inflammatory Bowel Disease Agents > Aminosalicylates and/or Prodrugs > Olsalazine
- Drug groups > Anti-inflammatory > DG01504  Nonsteroidal anti-inflammatory drug (NSAID) > DG01909  Anti-inflammatory drug, salicylic acid derivatives > DG00099  Olsalazine
- Drug classes > Anti-inflammatory > DG01504  Nonsteroidal anti-inflammatory drug (NSAID)

Comment
- Salicylic acid derivative
- ATC code: A07EC03
- Chemical structure group: DG00099
- Product (DG00099): D00727<US>

Cross-references
- CAS: 6054-98-4
- PubChem: 7847792
- ChEBI: 63614
- LigandBox: D00727
- NIKKAJI: J35.059A
